Relations of Homo sapiens LRFN3 in Comparative Toxicogenomics Database, through Pathway Commons
This database curates links between chemicals and genes. Its gene-to-gene pairs are inferred by rule, often only because both genes are linked to the same chemical, so the cited papers may not show a direct effect.

LRFN3 is affected by CGP 52608 [PMID 28238834]; N(alpha)-methyl-L-tryptophan [PMID 31054353]; Resveratrol [PMID 23557933]; acrylamide [PMID 32763439]; aflatoxin B1 [PMID 27153756]; cobalt dichloride [PMID 19376846]; copper(II) sulfate [PMID 19549813]; cyclosporin A [PMID 19770486, 20106945]; dicrotophos [PMID 28302478]; disodium selenite [PMID 18175754]; menadione [PMID 20044591]; methylmercury chloride [PMID 28001369]; silicon dioxide [PMID 34973136]; sunitinib [PMID 31533062]; temozolomide [PMID 31758290]; valproic acid [PMID 29154799].
LRFN3 is in a complex with RORA.